Organism: Homo sapiens

Regulation collected from pathway and interaction resources:
- Binding partners, no direction known: TUBB3 [HPRD, SPIKE; PMID 16169070, 17145710]

Intercellular roles and location: intracellular

Target: CAMSAP3
Identifier: Q9P1Y5
Protein name: Calmodulin-regulated spectrin-associated protein 3